LINC01556
Organism: Homo sapiens
Identifier: Q5JQF7
Protein name: Putative uncharacterized protein encoded by LINC01556

Regulation collected from pathway and interaction resources:
- AR (Androgen receptor) regulates transcription of LINC01556 [HTRIdb; PMID 20610535]
- FOXP3 (Forkhead box protein P3) regulates transcription of LINC01556 [HTRIdb; PMID 20554955]